A KEGG ortholog group

Reactions catalysed
  FMN + H2O <=> Riboflavin + Orthophosphate (R00548)
  Thiamin monophosphate + H2O <=> Thiamine + Orthophosphate (R02135)

Pathways
  Thiamine metabolism (map00730)
  Riboflavin metabolism (map00740)
  Metabolic pathways (map01100)
  Cell cycle - yeast (map04111)

Functional classification
  Enzymes > 3. Hydrolases > 3.1  Acting on ester bonds > 3.1.3  Phosphoric-monoester hydrolases > 3.1.3.2  acid phosphatase

Name of this ortholog: repressible acid phosphatase
KEGG ortholog K23458
Symbol: PHO5_11_12
EC: 3.1.3.2

Genes in model organisms
  Saccharomyces cerevisiae (budding yeast): PHO11, PHO5, PHO12

Cross-references
  GO: 0003993

References
  Arima K et al. The nucleotide sequence of the yeast PHO5 gene: a putative precursor of repressible acid phosphatase contains a signal peptide. Nucleic Acids Res 11:1657-72 (1983) PMID:6300772
